MNXR166818: reaction in the MetaNetX namespace

Reaction: a 1-acyl-sn-glycero-3-phospho-(1D-myo-inositol) (MNXM1370030) + H2O (WATER) = a fatty acid (MNXM1371144) + sn-glycero-3-phospho-1D-myo-inositol (MNXM1517)
Not balanced or not checked.
Compounds:
- a 1-acyl-sn-glycero-3-phospho-(1D-myo-inositol) (MNXM1370030; chebi:64771), C10H17O12P*, charge -1, SMILES [*]C(=O)OC[C@@H](O)COP(=O)([O-])O[C@@H]1[C@H](O)[C@H](O)[C@@H](O)[C@H](O)[C@H]1O
- H2O (WATER; mnx:WATER), H2O, charge 0, SMILES [H]O[H]
- a fatty acid (MNXM1371144; chebi:28868), CO2*, charge -1, SMILES [*]C(=O)[O-]
- sn-glycero-3-phospho-1D-myo-inositol (MNXM1517; chebi:58444), C9H18O11P, charge -1, SMILES O=P([O-])(OC[C@H](O)CO)O[C@@H]1[C@H](O)[C@H](O)[C@@H](O)[C@H](O)[C@H]1O

The same reaction in each source database:
- Rhea 32987: a 1-acyl-sn-glycero-3-phospho-(1D-myo-inositol) + H2O = sn-glycero-3-phospho-1D-myo-inositol + a fatty acid + H(+)
